MNXR118763: UDP-Gal:alpha-D-GlcNAc-diphosphoundecaprenol beta-1,4-galactosyltransferase

Reaction: UDP + beta-D-Gal-(1->4)-alpha-D-GlcNAc-PP-undecaprenol + H(+) = UDP-alpha-D-galactose + N-acetyl-alpha-D-glucosaminyl-di-trans,octa-cis-undecaprenyl diphosphate
Mass and charge balanced.
EC numbers: 2.4.1.304 (UDP-Gal:alpha-D-GlcNAc-diphosphoundecaprenol beta-1,4-galactosyltransferase)

The same reaction in each source database:
- MetaCyc RXN-14557: UDP-alpha-D-galactose + alpha-D-GlcNAc-PP-Und => beta-D-Gal-(1->4)-alpha-D-GlcNAc-PP-undecaprenol + UDP + H+
- ModelSEED rxn40777: Undecaprenyl diphospho N-acetyl-glucosamine + UDP-D-galactopyranose = UDP + beta-D-galactosyl-(1->4)-N-acetyl-alpha-D-glucosaminyl-diphospho-ditrans,octacis-undecaprenol
